# IDI2-AS1
Organism: Homo sapiens
Identifier: Q9NZ38
Protein name: Uncharacterized protein IDI2-AS1

Regulation collected from pathway and interaction resources:
1. FOXP3 (Forkhead box protein P3) regulates transcription of IDI2-AS1 [HTRIdb; PMID 20554955]